Glycolysis

Organism: Theileria annulata Ankara
Source: Library of Apicomplexan Metabolic Pathways (LAMP)

Enzymes:
- Aldehyde reductase; EC Number: 1.1.1.21; Gene id: TA15960
- Lactate dehydrogenase; EC Number: 1.1.1.27; Gene id: TA09590
- Glycerol-3-phosphate dehydrogenase; EC Number: 1.1.1.8; Gene id: TA21330
- Glycerol-3-phosphate dehydrogenase; EC Number: 1.1.5.3; Gene id: TA17925
- Glyceraldehyde 3-P dehydrogenase; EC Number: 1.2.1.12; Gene id: TA08145
- Glyceraldehyde 3-P dehydrogenase; EC Number: 1.2.1.12; Gene id: TA15530
- Hexokinase; EC Number: 2.7.1.1; Gene id: TA19800
- Hexokinase; EC Number: 2.7.1.1; Gene id: TA19810
- Phosphofructokinase; EC Number: 2.7.1.11; Gene id: TA13950
- Glycerol kinase; EC Number: 2.7.1.30; Gene id: TA14775
- Pyruvate kinase; EC Number: 2.7.1.40; Gene id: TA10915
- Phosphoglycerate kinase; EC Number: 2.7.2.3; Gene id: TA06655
- Acylphosphatase; EC Number: 3.6.1.7; Gene id: TA16545
- Fructose bisphosphate aldolase; EC Number: 4.1.2.13; Gene id: TA20060
- Enolase; EC Number: 4.2.1.11; Gene id: TA10425
- Triose phosphate isomerase; EC Number: 5.3.1.1; Gene id: TA08590
- Phosphoglucose isomerase; EC Number: 5.3.1.9; Gene id: TA04045
- Phosphoglycerate mutase; EC Number: 5.4.2.1; Gene id: TA10465
- Hexose transporter; EC Number: none; Gene id: TA02480
- Hexose transporter; EC Number: none; Gene id: TA02485
- Monocarboxylate transporter; EC Number: none; Gene id: TA04195

Glycolysis (glycose+lysis= breaking of glucose) is a sequence of 10 definite reactions which leads to breaking of glucose into pyruvate. This is the first of four steps of aerobic respiration. This cytosolic metabolic pathway produces a net gain of 2 ATPs. This step is also common to anaerobic respiration as it does not require O2. In anaerobic respiration, pyruvate will then be converted to lactate (e.g. skeletal musles) or ethanol and carbon dioxide (e.g. yeast) to re-oxidise electron carrier NADH to provide NAD+ for glycolysis.
The apicomplexans Toxoplasma gondii, Plasmodium falciparum and Theileria species possess all the ten enzymes of glycolysis in the genome. Cryptosporidium and Theileria species possess one lactate dehydrogenase enzyme (converts pyruvate to lactate) as in P. falciparum , whereas T. gondii possesses 2 lactate dehydrogenase isoforms. Both NAD-dependent glycerol-3-phosphate dehydrogenase and FAD-dependent glycerol-3-phophate dehydrogenase (catalyse bidirectional conversion of glycerol-3-phosphate to glycerone phosphate) are present in Theileria as in glycolysis pathway for T. gondii. The enzymes such as aldehyde reductase, glycerol kinase and acylphosphatase are added to the pathway here. In addition, gluconeogenesis enzyme, fructose bisphosphatase present in T. gondii is absent in other apicomplexans including Cryptosporidium, Theileria and Plasmodium species.
The enzymatic activities of glycolytic enzymes such as hexokinase, glucose phosphate isomerase, phosphofructokinase, fructose bisphosphate aldolase, phosphoglycerate kinase, enolase, pyruvate kinase, lactate dehydrogenase, glycerol-3-phosphate dehydrogenase (1.1.1.8) and glycerol kinase were measured by Kiama et al to assess the significance of glycolysis pathway in Theileria parva schizonts. This showed the enzymatic activities of glycerol kinase and glycerol-3-phoshate dehydrogenase are about 16 times lower than the other enzymes. These results suggest the presence of functional glycolytic pathway and low levels of glycerol catabolism in T. parva schizonts [1]. The activity of glyceraldehyde 3-phosphate dehydrogenase had been detected in both piroplasma and schizont stages about three decades ago [2]. These evidence suggest that Theileria mainly depends on glycolysis for energy generation as P. falciparum.

Sources and fates of metabolites:
- substrate alpha-D-Glucose, from Host
- product alpha-D-Glucose-6P, used in Pentose phosphate cycle
- substrate alpha-D-Glucose-1P, from Pyrimidine metabolism
- substrate beta-D-Fructose-6P, from Aminosugars metabolism
- substrate Phosphoenolpyruvate, from Pyruvate metabolism
- substrate sn-glycerol-3P, from Phosphatidylethanolamine metabolism
- substrate Glyceraldehyde, from Host?
- substrate Lactate, from Host
